Relations of Homo sapiens ABCG8 in Comparative Toxicogenomics Database, through Pathway Commons
Pathway Commons computed the links between genes from records about chemicals. Many just mean that two genes share a chemical or a treatment in the cited papers.

ABCG8 catalyses a step that follows the step catalysed by ABCA1 [PMID 15696852, 20372816]; ABCG1 [PMID 15696852, 20372816]; APOA1 [PMID 12531903, 15696852, 20056921]; CYP27A1 [PMID 12117727, 12531903, 15696852]; NPC1 [PMID 15696852, 16174794].
ABCG8 catalyses a step that precedes the step catalysed by CES1 [PMID 8049197, 11015575, 12773168, 15696852]; CYP11A1 [PMID 10888668, 11226075, 15696852, 16054388, 16199348, 19900470]; CYP27A1 [PMID 8078928, 8443234, 8496670, 9215552, 9660774, 11408283 and 8 more]; CYP3A4 [PMID 15696852]; CYP46A1 [PMID 14640697, 15696852, 19286353]; CYP7A1 [PMID 1175606, 7925343, 11013305, 12700418, 15696852]; FGFR4 [PMID 15696852, 15750181]; LCAT [PMID 4847537, 15696852]; TMEM97 [PMID 15696852, 18070364].
ABCG8 changes the state of CASP3 [PMID 15696852, 28275691, 35385781]; CLEC4E [PMID 15696852, 26296894]; NR1I3 [PMID 15696852, 16051528]; PPARA [PMID 11779144, 15696852]; PTK2 [PMID 15696852, 35385781]; RXRA [PMID 11779144, 15696852]; SREBF1 [PMID 15696852, 27324795]; SREBF2 [PMID 15696852, 27324795]; VDR [PMID 15696852, 16051528].
ABCG8 has its expression controlled by FGF19.
ABCG8 has its state changed by ADCYAP1 [PMID 17055487, 19926922]; ADCYAP1R1 [PMID 17055487, 19926922]; ADIPOQ [PMID 17055487, 19081562]; AKR1C4 [PMID 17055487, 21570127]; BMP2 [PMID 17055487, 20639315, 23313114]; CGA [PMID 17055487, 20926582]; CGB3 [PMID 16085667, 17055487, 18191855, 18832102, 19368227, 19541795 and 12 more]; CGB5 [PMID 16085667, 17055487, 18191855, 18832102, 19368227, 19541795 and 12 more]; CGB8 [PMID 16085667, 17055487, 18191855, 18832102, 19368227, 19541795 and 12 more]; CRH [PMID 17055487, 17170093]; CX3CL1 [PMID 17055487, 18292196]; CYP11A1 [PMID 11502818, 15819722, 17055487]; CYP17A1 [PMID 14522586, 15555913, 15562394, 15640159, 15666818, 15934942 and 5 more]; F2 [PMID 17055487, 22207716]; F2R [PMID 17055487, 22207716]; F2RL3 [PMID 17055487, 22207716]; FGF9 [PMID 17055487, 22798350, 22872763]; FSHB [PMID 17055487, 17099214, 17656051, 18325989, 18511507, 18535249 and 13 more]; GNRH1 [PMID 17055487, 19261682]; GSTA1 [PMID 17055487, 23650189]; GSTA3 [PMID 17055487, 18426392, 23650189]; HSD17B1 [PMID 16054388, 17055487]; HSD17B2 [PMID 16054388, 17055487]; HSD17B4 [PMID 16054388, 17055487]; HSD3B1 [PMID 16054388, 17055487].
ABCG8 has its state changed by IGF1 [PMID 17055487, 17656051, 19081562, 21239528, 21315524, 21885231 and 3 more]; LEP [PMID 17055487, 19849856]; LEPR [PMID 17055487, 19849856]; LHB [PMID 16740971, 17055487, 17154301, 19439726, 19617652, 19926922 and 8 more]; NAMPT [PMID 17055487, 23315983]; NOG [PMID 17055487, 20639315]; NR5A1 [PMID 17055487, 20045459]; PAEP [PMID 15852231, 17055487]; PAPPA [PMID 17055487, 20130263]; POMC [PMID 17055487, 19489000, 21332028]; PRL [PMID 12650681, 17055487]; RAD50 [PMID 17055487, 21520325]; SMAD2 [PMID 17055487]; SMAD3 [PMID 17055487]; STS [PMID 16054388, 17055487]; TGFB1 [PMID 17055487, 18511507]; TNF [PMID 16030167, 16891052, 17055487, 19092986]; VIP [PMID 17055487, 19926922].
ABCG8 is affected by 1-naphthyl isothiocyanate [PMID 27344345]; 17alpha-ethynylestradiol [PMID 27344345]; 17beta-estradiol [PMID 20106945]; 2,3,7,8-tetrachlorodibenzodioxine [PMID 20106945, 21215274, 21632981, 25975270, 26159488, 28213091]; 7-ketocholesterol [PMID 23454145]; DDE [PMID 27203212]; Dasatinib [PMID 30996006]; N-Nitrosopyrrolidine [PMID 32234424]; O-methyleugenol [PMID 32234424]; Resveratrol [PMID 23557933]; aflatoxin B1 [PMID 20106945, 27153756]; all-trans-retinoic acid [PMID 30709899]; androst-4-ene-3,17-dione [PMID 17055487]; aristolochic acid A [PMID 33212167]; atazanavir sulfate [PMID 33819548]; benzo[a]pyrene [PMID 20106945, 27901495, 32234424]; beta-hexachlorocyclohexane [PMID 27203212]; chenodeoxycholic acid [PMID 25582706, 27174168, 33819548]; chlorpromazine [PMID 27344345]; cyclosporin A [PMID 20106945, 25562108, 32253466, 33819548]; dehydroepiandrosterone [PMID 17055487]; deoxycholic acid [PMID 33819548]; endosulfan [PMID 26159488]; glycochenodeoxycholic acid [PMID 33819548]; glycocholic acid [PMID 33819548].
ABCG8 is affected by glycodeoxycholic acid [PMID 33819548]; guggulsterone [PMID 35523117]; leflunomide [PMID 28988120]; nefazodone [PMID 33819548]; oligomycin [PMID 23454145]; paracetamol [PMID 29067470, 33819548]; perfluorononanoic acid [PMID 32588087]; perfluorooctane-1-sulfonic acid [PMID 21705711, 32253466]; perfluorooctanoic acid [PMID 17681415, 32253466]; pesticide [PMID 27203212]; progesterone [PMID 17055487]; quercetin [PMID 21632981]; rifampicin [PMID 27199754]; rotenone [PMID 23454145, 29955902]; sodium arsenite [PMID 29301061, 29361514, 31532247, 37668303]; stigmasterol [PMID 23454145]; tartrazine [PMID 33819548]; urethane [PMID 28818685]; valproic acid [PMID 29154799, 29501571].
ABCG8 is in a complex with ABCG5 [PMID 20210363].